Equation: trans,octa-cis-decaprenylphospho-beta-D-ribofuranose + FAD + H(+) = trans,octa-cis-decaprenylphospho-beta-D-erythro-pentofuranosid-2-ulose + FADH2
Left side:
- trans,octa-cis-decaprenylphospho-beta-D-ribofuranose [trans,octacis-decaprenylphospho-β-D-ribofuranose(1−)]: CHEBI:66881; formula C55H90O8P, charge -1; SMILES CC(C)=CCC/C(C)=C/CC/C(C)=C\CC/C(C)=C\CC/C(C)=C\CC/C(C)=C\CC/C(C)=C\CC/C(C)=C\CC/C(C)=C\CC/C(C)=C\COP(=O)([O-])O[C@@H]1O[C@H](CO)[C@@H](O)[C@H]1O
- FAD [FAD(3−)]: CHEBI:57692; formula C27H30N9O15P2, charge -3; SMILES Cc1cc2nc3c(=O)[n-]c(=O)nc-3n(C[C@H](O)[C@H](O)[C@H](O)COP(=O)([O-])OP(=O)([O-])OC[C@H]3O[C@@H](n4cnc5c(N)ncnc54)[C@H](O)[C@@H]3O)c2cc1C
- H(+) [hydron]: CHEBI:15378; formula H, charge 1; SMILES [H+]
Right side:
- trans,octa-cis-decaprenylphospho-beta-D-erythro-pentofuranosid-2-ulose [trans,octacis-decaprenylphospho-β-D-erythro-pentofuranosid-2-ulose(1−)]: CHEBI:65067; formula C55H88O8P, charge -1; SMILES CC(C)=CCC/C(C)=C/CC/C(C)=C\CC/C(C)=C\CC/C(C)=C\CC/C(C)=C\CC/C(C)=C\CC/C(C)=C\CC/C(C)=C\CC/C(C)=C\COP(=O)([O-])O[C@@H]1O[C@H](CO)[C@@H](O)C1=O
- FADH2 [FADH2(2−)]: CHEBI:58307; formula C27H33N9O15P2, charge -2; SMILES Cc1cc2c(cc1C)N(C[C@H](O)[C@H](O)[C@H](O)COP(=O)([O-])OP(=O)([O-])OC[C@H]1O[C@@H](n3cnc4c(N)ncnc43)[C@H](O)[C@@H]1O)c1[nH]c(=O)[nH]c(=O)c1N2
Reaction SMILES (left to right): CC(C)=CCC/C(C)=C/CC/C(C)=C\CC/C(C)=C\CC/C(C)=C\CC/C(C)=C\CC/C(C)=C\CC/C(C)=C\CC/C(C)=C\CC/C(C)=C\COP(=O)([O-])O[C@@H]1O[C@H](CO)[C@@H](O)[C@H]1O.CC1=CC2=C(C=C1C)N(C[C@H](O)[C@H](O)[C@H](O)COP(=O)([O-])OP(=O)([O-])OC[C@H]1O[C@@H](N3C=NC4=C3N=CN=C4N)[C@H](O)[C@@H]1O)C1=NC(=O)[N-]C(=O)C1=N2.[H+]>>CC(C)=CCC/C(C)=C/CC/C(C)=C\CC/C(C)=C\CC/C(C)=C\CC/C(C)=C\CC/C(C)=C\CC/C(C)=C\CC/C(C)=C\CC/C(C)=C\COP(=O)([O-])O[C@@H]1O[C@H](CO)[C@@H](O)C1=O.CC1=CC2=C(C=C1C)N(C[C@H](O)[C@H](O)[C@H](O)COP(=O)([O-])OP(=O)([O-])OC[C@H]1O[C@@H](N3C=NC4=C3N=CN=C4N)[C@H](O)[C@@H]1O)C1=C(N2)C(=O)NC(=O)N1
Status: approved, chemically balanced.

Enzymes curated in Swiss-Prot (3 proteins, 3 organisms):
- Mycobacterium tuberculosis (strain ATCC 25618 / H37Rv): dprE1 (P9WJF1; experimental; PMID:22733761)
- Mycolicibacterium smegmatis (strain ATCC 700084 / mc(2)155) (Mycobacterium smegmatis): dprE1 (A0R607; experimental; PMID:22188377)
- Mycobacterium tuberculosis (strain CDC 1551 / Oshkosh): dprE1 (P9WJF0; by similarity)

Literature: PMID:22069462, PMID:22188377

Enzyme classification: EC 1.1.98.3, decaprenylphospho-beta-D-ribofuranose 2-dehydrogenase
Cross-references: MetaCyc RXN-11080; KEGG R10112
Rhea entry RHEA:33899.
